MNXR166907: reaction in the MetaNetX namespace

Reaction: hexacosanoyl-CoA (MNXM1103880) + (4R)-hydroxyeicosasphinganine (MNXM97061) = H(+) (MNXM1) + CoA (MNXM727276) + N-hexacosanoyl-eicosan-(4R)-hydroxysphinganine (MNXM97258)
Mass and charge balanced.

The same reaction in each source database:
- Rhea 33703: (4R)-hydroxyeicosasphinganine + hexacosanoyl-CoA = N-hexacosanoyl-eicosan-(4R)-hydroxysphinganine + CoA + H(+)
